Polycyclic aromatic hydrocarbon degradation in Geobacillus icigianus
Subsystem of Kulyashov2020 - Genome-Scale Metabolic Model for Geobacillus icigianus (BioModels BIOMD0000001091), a genome-scale metabolic model of Geobacillus icigianus. It holds 3 reactions and 3 genes.
The model assigns no subsystems; reactions are grouped by the KEGG pathway of their KEGG reaction, so a group may be only a fragment of its pathway.

1. rxn03921 (R05649), EC 1.2.1.-
   1-Hydroxy-2-naphthaldehyde + H2O + NAD <-> 1-Hydroxy-2-naphthoate + 2 H+ + NADH  (cytosol)
   Genes: EP10_17245 and KFX31171.1
   KEGG R05649; MetaNetX MNXR109735

2. rxn07609 (R07802), EC 3.7.1.-
   2-Hydroxy-6-oxo-6-(2-carboxyphenyl)-hexa-2,4-dienoate + H2O <-> Phthalate + H+ + Oxopent-4-enoate  (cytosol)
   Genes: EP10_11175
   KEGG R07802; MetaNetX MNXR111387

3. 2-formylbenzoate:NAD+ oxidoreductase (R05643), EC 1.2.1.78
   o-Formylbenzoic acid + H2O + NAD <-> Phthalate + 2 H+ + NADH  (cytosol)
   Genes: EP10_17245 and KFX31171.1
   Rhea 27301; KEGG R05643; MetaNetX MNXR109731

Genes: EP10_17245, KFX31171.1, EP10_11175